PATJ (InaD-like (Drosophila))
Signalling relations curated in SPIKE. Organism: Homo sapiens.

- Interacts with: PALS1 (IP) [PMID 11927608]; F2RL2 [PMID 17235357]; DDX18 (IP) [PMID 16169070]; PRKCA [PMID 17235357]; PARD6A [PMID 17057644]; CRB1 (IP) [PMID 11927608]; TJP3 [PMID 12021270]; CLDN1 [PMID 12021270]